L-dopa degradation

4 reactions in ModelSEED biochemistry, ordered through shared intermediates.

1. L-dopa O-methyltransferase (rxn19266): S-Adenosyl-L-methionine + L-Dopa <=> S-Adenosyl-homocysteine + H+ + 3-O-methyldopa. EC 2.1.1.6
2. 3-O-methyl-dopa transaminase (rxn21169): 2-Oxoglutarate + 3-O-methyldopa <=> L-Glutamate + 3-methoxy-4-hydroxyphenylpyruvate. dG'0 -1.6 +/- 0.5 kcal/mol (eQuilibrator)
3. 3-methoxy 4-hydroxyphenylpyruvate reductase (rxn21170): NADH + H+ + 3-methoxy-4-hydroxyphenylpyruvate <=> NAD + 3-methoxy-4-hydroxyphenyllactate. dG'0 -6.4 +/- 0.3 kcal/mol (eQuilibrator)
4. homovanillate synthase (rxn21175): Homovanillate => 3-methoxy-4-hydroxyphenylpyruvate

Classes: Other Amino Acid Degradation; Amino Acid Degradation; Degradation/Utilization/Assimilation